Regulon: Fur regulon
Species: Shewanella piezotolerans WP3
Database: RegPrecise 3
Biological process: Iron homeostasis
Effector: Iron ion, (Fe2+)
Regulator family: FUR
Regulator locus tag: swp_2938
Regulog: Fur - Shewanellaceae
Regulator type: Transcription factor
Regulation mode: repressor (activator)
Size: 70 genes in 33 operons
Method: comparative genomics reconstruction; positions are relative to the first gene's start codon

Regulated operons:
- Sfri_0202-swp_4137-puiB. Sites: AAATGATAATGATTGCTATTA at -124 (score 5.3); AAATACAAATCGTTATCATTT at -44 (score 5.7). Genes: Sfri_0202 (swp_4138): Conserved hypothetical protein; swp_4137: Hypothetical protein; puiB (swp_4136): Uncharacterized iron-regulated membrane protein, PiuB.
- swp_2595. Site: CAATGATAATTGTTCGCATTT at -9 (score 5.5). Genes: swp_2595: Two component transcriptional regulator, Winged helix family.
- swp_3175. Site: AATTGATAACGATTTTCATTT at -56 (score 6.1). Genes: swp_3175: Hypothetical protein.
- Sfri_4035-swp_4368-COG3182. Site: AAATGAGAATAATTTGCATTA at -81 (score 6). Genes: Sfri_4035 (swp_4367): Conserved hypothetical signal peptide protein, possibly porin; swp_4368: FMN-binding domain-containing protein; COG3182 (swp_4369): PepSY-associated TM helix domain-containing protein.
- swp_4927. Site: AAATACAACCGATTATCATTT at -86 (score 5). Genes: swp_4927: Hypothetical outer membrane protein.
- bfr2-bfr1. Site: TAATGATAATAATTATCTTTA at -118 (score 5.5). Genes: bfr2 (swp_1175): Bacterioferritin subunit 2; bfr1 (swp_1176): Bacterioferritin subunit 1.
- swp_5150. Site: GAATAAAAACAATTCTCATTT at -68 (score 5.6). Genes: swp_5150: TonB-dependent siderophore receptor.
- swp_0953. Site: AAGTGATAATCATTATCATTC at -76 (score 5.7). Genes: swp_0953: TonB-dependent heme receptor.
- swp_5137. Site: AAATGATAATCGTTATCATCT at -46 (score 6.1). Genes: swp_5137: Conserved hypothetical inner membrane protein.
- swp_3303. Site: TATTGATAGCAATTCTCATTA at -155 (score 5.2). Genes: swp_3303: TonB-dependent siderophore receptor.
- tonB-exbB-exbD-hmuB-hmuC-hmuD. Site: AAATGAAAATCATTATCATTT at -183 (score 6.5). Genes: tonB (swp_3979): TonB mediated energy transduction system, energy transducer component, TonB; exbB (swp_3980): TonB mediated energy transduction system, inner membrane component, ExbB; exbD (swp_3981): TonB mediated energy transduction system, inner membrane component, ExbD; hmuB (swp_3982): ABC hemin transporter, periplasmic ligand-binding subunit, HmuB; hmuC (swp_3983): ABC hemin transporter, inner membrane subunit, HmuC; hmuD (swp_3984): ABC hemin transporter, ATPase subunit, HmuD.
- ftn. Site: AAATGAAAACCATTATTATTT at -110 (score 6). Genes: ftn (swp_0167): Ferritin, Ftn.
- Sfri_0810-Sfri_0811-Sfri_0812. Site: TAATGCAAATCGTTCTCATTT at -86 (score 5.8). Genes: Sfri_0810 (swp_4049): Hypothetical protein; Sfri_0811 (swp_4048): Imelysin peptidase family lipoprotein; Sfri_0812 (swp_4047): Protein of unknown function DUF1111.
- swp_3985. Site: AGTTGATAATGATTATCATTA at -48 (score 5.9). Genes: swp_3985: Coproporphyrinogen III oxidase.
- swp_3568. Site: TAATGATAATGGTTATCATCA at -51 (score 5.8). Genes: swp_3568: TonB-dependent receptor.
- mtrD-mtrE-mtrF-omcA. Sites: AAACGATAATAATTTTCAATT at -339 (score 5.7); AAATAGTAATGGTTATTATTT at -239 (score 5.3). Genes: mtrD (swp_3272): Periplasmic decaheme cytochrome c, MtrD; mtrE (swp_3273): Outer membrane protein, MtrE; mtrF (swp_3274): Surface localized decaheme cytochrome c lipoprotein, MtrF; omcA (swp_3275): Surface localized decaheme cytochrome c lipoprotein, OmcA.
- bfd. Sites: GATTGATAACTATTCTCATCA at -86 (score 5.3); CATTGAGAATCGTTTTCATTT at -57 (score 5.6). Genes: bfd (swp_0771): Bacterioferritin-associated ferredoxin.
- feoA-feoB. Sites: AAATAATAACCATTACTATTT at -225 (score 5.3); AATTGAAAATTATTATCGTTT at -125 (score 5.7). Genes: feoA (swp_3271): Ferrous iron transport protein A; feoB (swp_3270): Ferrous iron transport protein B.
- hmuA-huvX. Site: AAATGATAATGATTTTCATTT at -143 (score 6.5). Genes: hmuA (swp_3978): TonB-dependent haem/haemoglobin receptor, HmuA; huvX (swp_3976): Putative heme iron utilization protein.
- swp_3069-swp_3071. Site: TGATCATAATTGTTTTAAATC at -102 (score 4.3). Genes: swp_3069: Inner membrane protein with PepSY TM helix; swp_3071: Putative exported protein.
- swp_0160-swp_0159. Site: AATTGCGAATCATTCACATTT at -456 (score 5.3). Genes: swp_0160: Iron-regulated inner membrane protein; swp_0159: Iron-regulated membrane protein.
- SO4423.1. Site: CAACAATAATCATTATCATTT at -108 (score 5.2). Genes: SO4423.1 (swp_1134): TonB-dependent ferric achromobactin receptor.
- fbpA-fbpB-fbpC. Site: AATTGAGAACTATTATCAGCA at -60 (score 5.2). Genes: fbpA (swp_4107): ABC iron(III) transporter, periplasmic ligand-binding subunit, FbpA; fbpB (swp_4106): ABC iron(III) transporter, inner membrane subunit, FbpB; fbpC (swp_4105): ABC iron(III) transporter, ATPase subunit, FbpC.
- viuA. Site: AAATGTGAATGATTCGCAATT at -104 (score 5.3). Genes: viuA (swp_0161): TonB-dependent receptor.
- swp_3413-swp_3414-swp_3415. Site: GAATAAAAATGGTTATCAATA at -91 (score 5.2). Genes: swp_3413: Conserved hypothetical protein; swp_3414: Iron-regulated membrane protein; swp_3415: Conserved hypothetical inner membrane protein.
- pvsA-pvsB-pvsC-pvsD-pvsE. Sites: GGATGCCAATTGTTCTCATTT at -271 (score 5); AAATCGTAATAATTATCATTT at -111 (score 5.6). Genes: pvsA (swp_0085): Vibrioferrin ligase/carboxylase protein PvsA; pvsB (swp_0086): Vibrioferrin amide bond forming protein PvsB; pvsC (swp_0087): Vibrioferrin membrane-spanning transport protein PvsC; pvsD (swp_0088): Vibrioferrin biosynthesis protein, PvsD; pvsE (swp_0089): Vibrioferrin biosynthesis protein, PvsE.
- swp_0084-Sfri_3851. Sites: AAATGATAATTATTACGATTT at -206 (score 5.6); AAATGAGAACAATTGGCATCC at -46 (score 5). Genes: swp_0084: Putative siderophore biosynthesis protein, HpcH/HpaI aldolase family; Sfri_3851 (swp_0083): TonB-dependent siderophore receptor.
- swp_0926. Site: TGTTGAGATTAATTATCATTT at -94 (score 5.6). Genes: swp_0926: TonB-dependent siderophore receptor.
- swp_4957-swp_4956-swp_4955-swp_4954-ttpc-exbB-exbD-swp_4949-swp_4948-tprX. Site: GAATGAGAATCAATATCATTT at -84 (score 5.7). Genes: swp_4957: Outer membrane receptor protein, mostly Fe transport; swp_4956: Probable zinc protease; swp_4955: ABC-type uncharacterized transport system, permease and ATPase components; swp_4954: TonB mediate energy transduction system, conserved hypothetical periplasmic component; ttpc (swp_4953): TonB mediated energy transduction system, inner membrane component, TtpC; exbB (swp_4952): TonB mediated energy transduction system, inner membrane component, ExbB; exbD (swp_4950): TonB mediated energy transduction system, membrane anchored component, ExbD; swp_4949: Hypothetical protein; swp_4948: TonB mediated energy transduction system, energy transducer component, TonB; tprX (swp_4947): TPR repeat-containing protein.
- swp_3598. Site: TAATGATAATGATTATCAATT at -43 (score 6.1). Genes: swp_3598: Hypothetical inner membrane protein.
- swp_2763. Site: TAATGTTAATAATTATCATTA at 29 (score 5.6). Genes: swp_2763: Signalling protein with EAL domain.
- adhC. Site: ATATTAGAGGGATTATCATTT at -111 (score 4.6). Genes: adhC (swp_2093): S-(hydroxymethyl)glutathione dehydrogenase (EC 1.1.1.284).
- mtrH. Site: AAATGAGATTTGTTCTCAAAC at -67 (score 5). Genes: mtrH (swp_3277): Surface localized decaheme cytochrome c lipoprotein, MtrH.
